Curated chemical-gene interactions, Comparative Toxicogenomics Database
Organism: Rattus norvegicus

Interactions in context:
- the compound binds to and results in decreased activity of DRD1 protein (PMID 1418306)

Compound: NO 756 (MeSH C076525)
